fructan degradation locus of Lactobacillus paracasei (PUL0219)
============================================================

Experimentally studied polysaccharide utilization locus (dbCAN-PUL).
Substrate: fructan
Direction: degradation
Organism: Lactobacillus paracasei
Genome: DQ396803.1, 1-10449
Loci: fosABCDXE
Evidence: sugar utilization assay, enzyme activity assay
PMID: 17644636
CAZyme families: GH32
Paper: Functional analysis of the fructooligosaccharide utilization operon in Lactobacillus paracasei 1195. 17644636, Appl Environ Microbiol. 2007 Sep;73(18):5716-24. doi: 10.1128/AEM.00805-07. Epub 2007 Jul 20.

The fosABCDXE operon encodes components of a putative fructose/mannose phosphoenolpyruvate-dependent phosphotransferase system and a beta-fructosidase precursor (FosE) that are involved in the fructooligosaccharide (FOS) utilization pathway of Lactobacillus paracasei 1195. The presence of an N-terminal signal peptide sequence and an LPQAG cell wall anchor motif in the C-terminal region of the deduced FosE precursor amino acid sequence predicted that the enzyme is cell wall associated, indicating that FOS may be hydrolyzed extracellularly. In this study, cell fractionation experiments demonstrated that the FOS hydrolysis activity was present exclusively in the cell wall extract of L. paracasei previously grown on FOS. In contrast, no measurable FOS hydrolysis activity was detected in the cell wall extract from the isogenic fosE mutant. Induction of beta-fructosidase activity was observed when cells were grown on FOS, inulin, sucrose, or fructose but not when cells were grown on glucose. A diauxic growth pattern was observed when cells were grown on FOS in the presence of limiting glucose (0.1%). Analysis of the culture supernatant revealed that glucose was consumed first, followed by the longer-chain FOS species. Transcription analysis further showed that the fos operon was expressed only after glucose was depleted in the medium. Expression of fosE in a non-FOS-fermenting strain, Lactobacillus rhamnosus GG, enabled the recombinant strain to metabolize FOS, inulin, sucrose, and levan.

Genes in order:

fosR, 1-2535 (-): transcription factor, DBD-SUPERFAMILY + 0037767
fosA, 2819-3256 (+): fructose/mannose phosphotransferase system IIA component
fosB, 3269-3763 (+): fructose/mannose phosphotransferase system IIB component
fosC, 4036-4899 (+): fructose/mannose phosphotransferase system IIC component
fosD, 4902-5747 (+): transporter, TC 4.A.6.1.16
fosX, 5781-6113 (+): transcription factor, HTH_AraC,HTH_AraC
fosE, 6319-10449 (+): CAZyme, GH32